MNXR170313: reaction in the MetaNetX namespace

Reaction: a uridine in rRNA = a pseudouridine in rRNA
Not balanced or not checked.
Compounds:
- a uridine in rRNA (MNXM1090745; rheaG:13814)
- a pseudouridine in rRNA (MNXM1090784; rheaG:13933)

The same reaction in each source database:
- Rhea 54568: a uridine in rRNA = a pseudouridine in rRNA
